Pathway figure: Phosphatidylinositol 3-kinase (PI3K)/protein kinase B (AKT)/mechanistic target of rapamycin (mTOR) signaling pathway and therapeutic points of intervention
Paper: A Decade of Innovation in Breast Cancer (2015–2025): A Comprehensive Review of Clinical Trials, Targeted Therapies and Molecular Perspectives. Klaudia Dynarowicz, et al. Cancers (Basel). 2026 Feb;18(3). PMC12897389, F2
Automatic matches of the figure's words to Homo sapiens gene names (unchecked): PTEN, PDK1, TSC1, TSC2, RHEB

Caption: The phosphatidylinositol 3-kinase (PI3K)/protein kinase B (AKT)/mechanistic target of rapamycin (mTOR) signaling pathway and therapeutic points of intervention. Growth factor (GF)–mediated activation of receptor tyrosine kinases (RTKs) leads to PI3K-dependent conversion of phosphatidylinositol-4,5-bisphosphate (PIP2) to phosphatidylinositol-3,4,5-trisphosphate (PIP3), which activates AKT via phosphoinositide-dependent kinase-1 (PDK1) and mTOR complex 2 (mTORC2). AKT regulates downstream targets including tuberous sclerosis complex 1/2 (TSC1/2), Ras homolog enriched in brain (RHEB), and proline-rich AKT substrate 40 kDa (PRAS40), leading to activation of mTOR complex 1 (mTORC1). PTEN denotes phosphatase and tensin homolog. Red symbols indicate pharmacological points of inhibition
